Relations of Homo sapiens RBP7 in Comparative Toxicogenomics Database, through Pathway Commons
Pathway Commons computed the links between genes from records about chemicals. Many just mean that two genes share a chemical or a treatment in the cited papers.

RBP7 has its expression controlled by NOG [PMID 27188386].
RBP7 has its state changed by AQP7 [PMID 11972053, 32406909]; AQP9 [PMID 11972053, 19341753, 32406909]; AS3MT [PMID 28537708, 32406909]; CTSL [PMID 23968587, 32406909]; GSTO1 [PMID 16930657, 32406909]; PNP [PMID 12928150, 19248796, 32406909]; SLCO1B1 [PMID 16479312, 32406909].
RBP7 is affected by 17beta-estradiol [PMID 19484750, 23019147, 30165855, 31614463]; 4,4'-sulfonyldiphenol [PMID 25912373]; 5-aza-2'-deoxycytidine [PMID 17940511]; Lactic Acid [PMID 30851411]; S-(1,2-dichlorovinyl)-L-cysteine [PMID 35811015]; aldehyde [PMID 25014914]; arsenite(3-) [PMID 32406909]; benzo[a]pyrene [PMID 27901495]; bis(2-ethylhexyl) phthalate [PMID 31163220]; butanal [PMID 26079696]; calcitriol [PMID 26485663]; copper(II) sulfate [PMID 19549813]; dorsomorphin [PMID 27188386]; entinostat [PMID 26272509, 27188386]; fonofos [PMID 22847954]; lipopolysaccharide [PMID 35811015]; malathion [PMID 37047231]; mercury dibromide [PMID 26272509, 27188386]; nickel atom [PMID 25583101]; parathion [PMID 22847954]; pentanal [PMID 26079696]; phenylmercury acetate [PMID 26272509, 27188386]; potassium chromate [PMID 22714537]; propanal [PMID 26079696]; protein kinase inhibitor [PMID 28003376].
RBP7 is affected by sodium arsenite [PMID 28589171]; sunitinib [PMID 31533062]; terbufos [PMID 22847954]; trichostatin A [PMID 17940511, 26705709, 27188386]; triclosan [PMID 30510588]; valproic acid [PMID 23179753, 24383497, 24935251, 25979313, 26272509, 27188386 and 2 more]; vorinostat [PMID 27188386].
RBP7 is in a complex with G3BP1.